Organism: Homo sapiens
Source: DisGeNet, disease

Members (174):
1. ABCB1, ABCC2, ABCC3, ABCC4, ABCC5, ABCG2, ACAN, ACKR3, ADIPOQ, ADORA2A, AFF3, AGER, AHR, ALOX5, ANKRD55, ANXA3, ARID5B, ATIC, B3GNT2, B3GNT9, BAIAP2L1, BCL2A1, BDKRB2, BGN, BLK, BMP4, BMP6, CALD1, CAT, CAV2, CCL21, CCL8, CCN1, CCN2, CCR6, CD2, CD244, CD28, CD3E, CD40, CD5, CD83, CDK6, CIITA, CLEC12A, COL2A1, CP, CRP, CSF2, CTLA4
2. CTSD, CXCL2, CXCL6, CXCL8, CXCR4, DDIT4, DDX6, DHFR, DNASE1L3, ENO1, F2, FASLG, FCGR2A, FKBP5, FOXP3, FPGS, GART, GATA3, GC, GDF5, GGH, GIN1, GPRC5A, GRK2, GRK6, GSDME, HAPLN1, HCLS1, HLA-DPB1, HLA-DQA2, HLA-DRB1, HOXD10, HOXD11, HOXD13, HSD11B1, IFNG, IGFBP3, IKZF3, IL10, IL18, IL1B, IL1RN, IL23A, IL2RA, IL2RB, IL6, IL6R, IL6ST, IRAK1, IRF5
3. IRF8, ITGA6, KIF5A, LCN2, LHX2, LY96, MAB21L2, MARCKS, MGARP, MIF, MMEL1, MMP10, MMP12, MMP2, MPO, MTHFR, NCF1, NCF2, NDUFA4L2, NFKBIE, NFKBIL1, NR4A3, PADI4, PLB1, PLD4, PLEK, PON1, POU3F1, PRDM1, PRKCQ, PSG5, PTGS1, PTGS2, PTK2, PTPN2, PTPN22, PTPRC, PXK, RAB8A, RAP2A, RASGRP1, RBPJ, RCAN1, REL, RGMB, RUNX1, RUNX2, SLC11A1, SLC22A4, SLC25A12
4. SMS, SOD2, SPRED2, ST6GALNAC5, STAT1, STAT4, STS, TAGAP, TFPI2, TLE3, TLR2, TMPO, TNF, TNFAIP2, TNFAIP3, TNFRSF11B, TNFRSF14, TNFSF14, TRAF1, TRAF6, TXNDC5, TXNIP, TYK2, VEGFA

Category: Rheumatoid Arthritis